N(6)-octanoyl-L-lysyl-[protein] (cpd43321) in ModelSEED biochemistry

Formed in:
- Octanoyl-ACP + L-lysyl-[protein] <=> H+ + ACP + N(6)-octanoyl-L-lysyl-[protein] (rxn49158)
Consumed in:
- 2 S-Adenosyl-L-methionine + 4 H+ + 2 oxidized [2Fe-2S]-[ferredoxin] + [[Fe-S] cluster scaffold protein carrying a second [4Fe-4S](2+) cluster] + N(6)-octanoyl-L-lysyl-[protein] <=> 2 L-Methionine + 2 H2S + 2 5'-Deoxyadenosine + 4 Fe+3 + 2 reduced [2Fe-2S]-[ferredoxin] + (R)-N(6)-dihydrolipoyl-L-lysyl-[protein] + [[Fe-S] cluster scaffold protein] (rxn49078)
- H2O + NAD + N(6)-octanoyl-L-lysyl-[protein] <=> Nicotinamide + 2''-O-octanoyl-ADP-D-ribose + L-lysyl-[protein] (rxn56964)